Automatic matches of the figure's words to Homo sapiens gene names (unchecked): TDG, UNG, TDP1, PARP1, ALKBH2, APEX1, APEX2, ALKBH3, ATR, FEN1, MGMT, POLE3, POLB, POLQ, POLE, UBE2T, FANCA, FANCB, POLM, FANCM, FANCC, FANCL, ERCC4, NBN, FANCD2, FANCI, PMS2, BRCA1, RBBP8, MLH1, MSH2, MLH3, MSH3, RAD50, BARD1, TP53BP1, MSH6, PMS1, EXO1, LIG4, BRIP1, XPC, ERCC2, XRCC6, XRCC5, PALB2, BRCA2, PRKDC, RAD52, ERCC1, ERCC6, ERCC5, RAD51, XRCC2, XRCC3, POLL, EME1, GEN1, XRCC4, BLM, REV1, REV3L, MUS81, SLX1A, SHPRH, POLN, NHEJ1, ATM, ATRIP, RNMT, TREX1, CHEK2, CHEK1, MDC1

Caption: Overview of DDR core gene amplification across pan-cancer. A) Radar plot of the prevalence of copy number gain/amplification (red line) and loss/deletion (blue line) events in the 80 “core” DDR genes across nine DDR pathways among the 10,489 TCGA pan-cancer tumors. The most prevalent amplified gene in each DDR pathway is marked in italics with the pan-cancer prevalence. The prevalence of the copy number alteration events is indicated by the scale bar. B) Pan-cancer pathway mapper for the gene-level copy number alteration prevalence of 80 “core” genes across nine DDR pathways. C) The bar chart (left) indicates the total number of cancer patient samples showing amplification (GISTIC call = 2) in the top 10 amplified DDR genes, and the pie chart (right) shows the cancer-specific prevalence of gene amplification (red, GISTIC call = 2) and gain (pink, GISTIC call = 1) for the top 10 amplified DDR genes. For a complete list of TCGA cancer type abbreviations, please see https://gdc.cancer.gov/resources-tcga-users/tcga-code-tables/tcga-study-abbreviations. D) The Gene Set Enrichment Analysis (GSEA) of DDR pathways on genes ranked based on their correlation between expression and copy number alterations in the pan-cancer tumors.
Paper: Copy Number Amplification of DNA Damage Repair Pathways Potentiates Therapeutic Resistance in Cancer. Zhiyuan Wu, et al. Theranostics. 2020;10(9):3939-3951. PMC7086350, Figure 1
Pathway figure: DDR core gene amplification across pan-cancer
